Automatic matches of the figure's words to Homo sapiens gene names (unchecked): COMT, CAD, CS, FH

Caption: Marè et al. (). Overview and simplification focusing on the key steps of the Phenylpropanoid Pathway and Flavonoid Biosynthesis in Grapes and Plants. PAL, phenylalanine ammonia-lyase; C4H, cinnamate 4-hydroxylase; 4CL, 4-coumarate-CoA ligase; CS, Chalcone Synthase; SS, Stilbene Synthase; CHI, chalcone isomerase; F3H, flavanone 3-hydroxylase; FLS, flavonol synthase; DFR, dihydroflavonol-4-reductase; LAR1/2, leucoanthocyanidin reductase 1/2; ANS/LDOX, anthocyanidin synthase/leucoanthocyanidin dioxygenase; ANR, anthocyanidin reductase; UFGT, UDP-glucose:flavonoid-3-O-glucosyltransferase; 3RT, anthocyanidin 3-glucoside rhamnosyltransferase. Additional information provided related to Lignin Biosynthesis. C3H, p-coumarate 3-hydroxylase; COMT, Caffeoyl CoA O-methyltransferase; 4CL, 4-coumarate:CoA ligase; F5H, COMT, CCR, CAD, Ferulate 5-hydroxylase; CCR, Cinnamoyl-CoA reductase; CAD, Cinnamyl alcohol dehydrogenase.
Paper: Maximizing Polyphenol Content to Uncork the Relationship Between Wine and Cancer. Colin E. Champ, et al. Front Nutr. 2019;6:44. PMC6502998, F2
Pathway figure: Marè et al
